Relations of Homo sapiens 2-decaprenyl-6-methoxyphenol in Recon X, through Pathway Commons
These relations were computed from reaction records, so a cited paper may support only one of the underlying steps.

2-decaprenyl-6-methoxyphenol is produced from 3-decaprenyl-4-hydroxy-5-methoxybenzoic acid [PMID 7380842, 11051212].
2-decaprenyl-6-methoxyphenol is used to produce 2-decaprenyl-6-methoxy-1,4-benzoquinone [PMID 1965190, 7380842, 11051212].